Reaction: N-Acetylneuraminyl-D-galactosyl-N-acetyl-D-galactosaminyl-(N-acetylneuraminyl)-D-galactosyl-D-glucosylceramide + H2O = D-Galactosyl-N-acetyl-D-galactosaminyl-(N-acetylneuraminyl)-D-galactosyl-D-glucosylceramide + N-acetylneuraminate
Not balanced or not checked.
Compounds:
- N-Acetylneuraminyl-D-galactosyl-N-acetyl-D-galactosaminyl-(N-acetylneuraminyl)-D-galactosyl-D-glucosylceramide (MNXM1104026; keggC:C04927), C67H113N4O39*, charge 0, SMILES [*]C(=O)N[C@@H](CO[C@@H]1O[C@H](CO)[C@@H](O[C@@H]2O[C@H](CO)[C@H](O[C@@H]3O[C@H](CO)[C@H](O)[C@H](O[C@@H]4O[C@H](CO)[C@H](O)[C@H](O[C@]5(C(=O)O)C[C@H](O)[C@@H](NC(C)=O)[C@H]([C@H](O)[C@H](O)CO)O5)[C@H]4O)[C@H]3NC(C)=O)[C@H](O[C@]3(C(=O)O)C[C@H](O)[C@@H](NC(C)=O)[C@H]([C@H](O)[C@H](O)CO)O3)[C@H]2O)[C@H](O)[C@H]1O)[C@H](O)/C=C/CCCCCCCCCCCCC
- H2O (WATER; mnx:WATER), H2O, charge 0, SMILES [H]O[H]
- D-Galactosyl-N-acetyl-D-galactosaminyl-(N-acetylneuraminyl)-D-galactosyl-D-glucosylceramide (MNXM1105923; keggC:C04911), C56H96N3O31*, charge 0, SMILES [*]C(=O)N[C@@H](CO[C@@H]1O[C@H](CO)[C@@H](O[C@@H]2O[C@H](CO)[C@H](O[C@@H]3O[C@H](CO)[C@H](O)[C@H](O[C@@H]4O[C@H](CO)[C@H](O)[C@H](O)[C@H]4O)[C@H]3NC(C)=O)[C@H](O[C@]3(C(=O)O)C[C@H](O)[C@@H](NC(C)=O)[C@H]([C@H](O)[C@H](O)CO)O3)[C@H]2O)[C@H](O)[C@H]1O)[C@H](O)/C=C/CCCCCCCCCCCCC
- N-acetylneuraminate (MNXM1106046; chebi:35418), C11H18NO9, charge -1, SMILES CC(=O)N[C@H]1[C@H]([C@H](O)[C@H](O)CO)OC(O)(C(=O)[O-])C[C@@H]1O

The same reaction in each source database:
- KEGG: D-Galactosyl-N-acetyl-D-galactosaminyl-(N-acetylneuraminyl)-D-galactosyl-D-glucosylceramide + N-Acetylneuraminate <=> N-Acetylneuraminyl-D-galactosyl-N-acetyl-D-galactosaminyl-(N-acetylneuraminyl)-D-galactosyl-D-glucosylceramide + H2O

Names: exo-alpha-sialidase
EC numbers: 3.2.1.18 (exo-alpha-sialidase)
Source identifiers: KEGG R04650
MetaNetX MNXR189993
